Candidate Homo sapiens genes, from OCR of the figure and alias matching: MSC, SNHG7, IRF3, TNF, NLRP3, XBP1, PINK1, BAX, MSE, NEDD8

Caption: Mechanisms of action of MSC in microglia: a,b MSCs can convert M1-type inflammatory cytokines, such as inducible nitric oxide synthase (iNOS) and CD16, into M2-type anti-inflammatory factors, such as arginase-1 (arg-1) and CD206; inhibition of the HMGB1/TLR4 signaling pathway by HucMSC - Exos through miR-126 reduces the expression of HMGB1 and its downstream target protein, NLRP3 inflammatory vesicles, NF-κB p65, and inflammatory factors, such as caspase-1, IL-1β, and IL-18, in retina, thus slowing down the inflammatory response of diabetes. HucMSC-exos inhibited the HMGB1/TLR4 signaling pathway through miR − 126, which reduced the expression of HMGB1 and its downstream target protein NLRP3 inflammatory vesicles, NF-κB p65, and inflammatory factors such as caspase-1, IL-1β and IL-18 in the retina, thus slowing down inflammatory responses in the diabetic retina; and BMSC-exos inhibited the expression of TLR4 by activating the TLR4/NF-κB signaling pathway via miR-486-3p, which suppressed oxidative stress, inflammation, and apoptosis of the retinal cells; c:anti-apoptotic process of MSCs; lncRNA SNHG7-derived MSCs inhibit endothelial-mesenchymal transition and neovascularization in human retinal microvascular endothelial cells through the miR-34a-5p/XBP1 axis, attenuating diabetes-induced retinal neuropathy and vasculopathy;overexpression of Sirt3 protects the RPE through the FOXO3a/PINK1-parkin pathway to inhibit apoptosis. d: inhibition of neddylation expression by MSC-exo led to activation of the nuclear factor erythroid 2-related factor (Nrf2) signaling pathway via miR-143-3p, which reduced reactive oxygen species (ROS) and decreased retinal inflammation, thereby reducing diabetic retinopathy. MSC-exo inhibited the expression of neddylation in human retinal microvascular endothelial cells, which reduced diabetic neuropathy and vasculopathy
Paper: Therapeutic potential of mesenchymal stem cells in ocular degenerative disorders. Yi Xiang, et al. J Transl Med. 2026;24(NA). PMC13041465, F2
Pathway figure: Therapeutic potential of mesenchymal stem cells in ocular degenerative disorders
